Organism: Homo sapiens
Source: UniProt location, location

Members (3):
1. CADPS, KIF1A, SYT4

Category: Neuronal dense core vesicle membrane